Fasn, fatty acid synthase (Rattus norvegicus)
=============================================

Lipid-related gene in the LIPID MAPS Proteome Database (LMP012642). Gene ID 50671. UniProt P12785.

Alternate names: fatty acid synthase;
Map Location: chromosome:10
EC Number: 2.3.1.85
Summary: plays a role in lipid biosynthesis [RGD, Feb 2006]
Catalytic Activity: (3R)-3-hydroxyacyl-[acyl-carrier-protein] + NADP(+) = 3-oxoacyl-[acyl-carrier-protein] + NADPH.
Catalytic Activity: A (3R)-3-hydroxyacyl-[acyl-carrier protein] = a trans-2-enoyl-[acyl-carrier protein] + H(2)O.
Catalytic Activity: Acetyl-CoA + [acyl-carrier-protein] = CoA + acetyl-[acyl-carrier-protein].
Catalytic Activity: Acetyl-CoA + n malonyl-CoA + 2n NADPH = a long-chain fatty acid + (n+1) CoA + n CO(2) + 2n NADP(+).
Catalytic Activity: Acyl-[acyl-carrier-protein] + malonyl-[acyl- carrier-protein] = 3-oxoacyl-[acyl-carrier-protein] + CO(2) + [acyl-carrier-protein].
Catalytic Activity: An acyl-[acyl-carrier protein] + NADP(+) = a trans-2,3-dehydroacyl-[acyl-carrier protein] + NADPH.
Catalytic Activity: Malonyl-CoA + an [acyl-carrier-protein] = CoA + a malonyl-[acyl-carrier-protein].
Catalytic Activity: Oleoyl-[acyl-carrier-protein] + H(2)O = [acyl- carrier-protein] + oleate.
Function: Fatty acid synthetase catalyzes the formation of long- chain fatty acids from acetyl-CoA, malonyl-CoA and NADPH. This multifunctional protein has 7 catalytic activities and an acyl carrier protein.
Induction: Up-regulated in livers of rats fed on a high carbohydrate diet
Similarity: Contains 1 acyl carrier domain. {ECO:0000255 PROSITE- ProRule:PRU00258}.
Subcellular Location: Cytoplasm . Melanosome .
Subunit: Homodimer which is arranged in a head to tail fashion.
KEGG pathways: AMPK signaling pathway; Fatty acid biosynthesis; Fatty acid biosynthesis, elongation; Fatty acid biosynthesis, initiation; Fatty acid metabolism; Insulin signaling pathway; Metabolic pathways
Reactome pathways: Activation of gene expression by SREBF (SREBP); ChREBP activates metabolic gene expression; Defective AMN causes hereditary megaloblastic anemia 1; Defective BTD causes biotidinase deficiency; Defective CD320 causes methylmalonic aciduria; Defective CUBN causes hereditary megaloblastic anemia 1; Defective GIF causes intrinsic factor deficiency; Defective HLCS causes multiple carboxylase deficiency; Defective LMBRD1 causes methylmalonic aciduria and homocystinuria type cblF; Defective MMAA causes methylmalonic aciduria type cblA; Defective MMAB causes methylmalonic aciduria type cblB; Defective MMACHC causes methylmalonic aciduria and homocystinuria type cblC; Defective MMADHC causes methylmalonic aciduria and homocystinuria type cblD; Defective MTR causes methylmalonic aciduria and homocystinuria type cblG; Defective MTRR causes methylmalonic aciduria and homocystinuria type cblE; Defective MUT causes methylmalonic aciduria mut type; Defective TCN2 causes hereditary megaloblastic anemia; Defects in biotin (Btn) metabolism; Defects in cobalamin (B12) metabolism; Defects in vitamin and cofactor metabolism; Disease; Fatty acid, triacylglycerol, and ketone body metabolism; Fatty Acyl-CoA Biosynthesis; Integration of energy metabolism; Metabolism; Metabolism of lipids and lipoproteins; Metabolism of vitamins and cofactors; Metabolism of water-soluble vitamins and cofactors; Regulation of cholesterol biosynthesis by SREBP (SREBF); Triglyceride Biosynthesis; Vitamin B5 (pantothenate) metabolism
GO function: 3-hydroxyoctanoyl-[acyl-carrier-protein] dehydratase activity (IEA); 3-hydroxypalmitoyl-[acyl-carrier-protein] dehydratase activity (IEA); 3-oxoacyl-[acyl-carrier-protein] reductase (NADPH) activity (IEA); 3-oxoacyl-[acyl-carrier-protein] synthase activity (IEA); [acyl-carrier-protein] S-acetyltransferase activity (IEA); [acyl-carrier-protein] S-malonyltransferase activity (IEA); drug binding (IDA); enoyl-[acyl-carrier-protein] reductase (NADPH, A-specific) activity (IEA); enoyl-[acyl-carrier-protein] reductase (NADPH, B-specific) activity (IEA); fatty acid synthase activity (IDA); identical protein binding (IPI); myristoyl-[acyl-carrier-protein] hydrolase activity (IEA); NADPH binding (IDA); oleoyl-[acyl-carrier-protein] hydrolase activity (IEA); palmitoyl-[acyl-carrier-protein] hydrolase activity (IEA); poly(A) RNA binding (IEA); protein homodimerization activity (IDA); zinc ion binding (IEA)
GO process: acetyl-CoA metabolic process (IDA); cellular response to interleukin-4 (IEA); fatty acid biosynthetic process (IMP); lipid biosynthetic process (TAS); osteoblast differentiation (IEA)
GO component: extracellular vesicular exosome (IEA); glycogen granule (IEA); Golgi apparatus (IEA); mitochondrion (IEA); plasma membrane (IEA)
Domains: Acyl carrier protein-like; Acyl transferase; Acyl transferase domain; Acyl transferase/acyl hydrolase/lysophospholipase; Alcohol dehydrogenase, C-terminal; Alpha/Beta hydrolase fold; Beta-ketoacyl synthase, C-terminal; Beta-ketoacyl synthase, N-terminal; Beta-ketoacyl synthase, active site; Fatty acid synthase, domain 2; GroES (chaperonin 10)-like; Malonyl-CoA ACP transacylase, ACP-binding; Methyltransferase type 12; NAD(P)-binding domain; Phosphopantetheine attachment site; Polyketide synthase, enoylreductase domain; Polyketide synthase, ketoreductase domain; S-adenosyl-L-methionine-dependent methyltransferase; Thioesterase; Thiolase-like; Thiolase-like, subgroup